Fruit ripening: dynamics and integrated analysis of carotenoids and anthocyanins
Fruit ripening: dynamics and integrated analysis of carotenoids and anthocyanins. Leepica Kapoor, et al. BMC Plant Biol. 2022;22:27. PMC8750800, F5

Regulation of anthocyanin biosynthesis in fruit ripening. The oval describes the anthocyanin biosynthetic pathway which is positively regulated by MBW complex, specific growth hormones, light, and sucrose signaling. In addition, the negative regulatory factors of anthocyanin biosynthesis have been mentioned. Auxin and gibberellin negatively regulate the signaling by the other growth hormones, while COP1 and nitrogen downregulate MBW complex. Also, MYBL2 and LBD37/38/39 are negative regulators of light signaling while ethylene and gibberellin downregulate the signaling of anthocyanin biosynthesis by sucrose

Candidate Homo sapiens genes, from OCR of the figure and alias matching: COP1, MYBL2
